N-acetylneuraminate degradation in Lacticaseibacillus paracasei (strain ATCC 334 / BCRC 17002 / CCUG 31169 / CIP 107868 / KCTC 3260 / NRRL B-441) (Lactobacillus paracasei)

Class: Amino-sugar metabolism

Sub-pathway: D-fructose 6-phosphate from N-acetylneuraminate
Step 5 of 5: Glucosamine-6-phosphate deaminase, gene nagB (LSEI_2889), UniProt Q033M5, EC 3.5.99.6
  alpha-D-glucosamine 6-phosphate + H2O = beta-D-fructose 6-phosphate + NH4(+) [RHEA:12172]
  Function: Catalyzes the reversible isomerization-deamination of glucosamine 6-phosphate (GlcN6P) to form fructose 6-phosphate (Fru6P) and ammonium ion.
  Evidence for the pathway: by sequence model
